ambrisentan
organism not stated, Comparative Toxicogenomics Database, MeSH C467894

Interactions in context:
- ambrisentan binds to and results in decreased activity of EDNRA protein (PMID 16364719)
